MNXR162098: Phospholipase D (22:6(4Z,7Z,10Z,13Z,16Z,19Z)/18:2(9Z,12Z)) (phosphatidylcholine)

Reaction: 1-4,7,10,13,16,19-docosahexaenoyl-2-9,12-octadecadienoyl-sn-glycerol-3-phosphate (MNXM1093588) + choline (MNXM90) = Phosphatidylcholine(22:6(4Z,7Z,10Z,13Z,16Z,19Z)/18:2(9Z,12Z)) (MNXM1093814) + H2O (WATER)
Not balanced or not checked.
Compounds:
- 1-4,7,10,13,16,19-docosahexaenoyl-2-9,12-octadecadienoyl-sn-glycerol-3-phosphate (MNXM1093588; biggM:pa226n3182n6)
- choline (MNXM90; chebi:15354), C5H14NO, charge 1, SMILES C[N+](C)(C)CCO
- Phosphatidylcholine(22:6(4Z,7Z,10Z,13Z,16Z,19Z)/18:2(9Z,12Z)) (MNXM1093814; biggM:pc226n3182n6)
- H2O (WATER; mnx:WATER), H2O, charge 0, SMILES [H]O[H]

The same reaction in each source database:
- BiGG PLDPC_DHA_LNA_c (Phospholipase D (22:6(4Z,7Z,10Z,13Z,16Z,19Z)/18:2(9Z,12Z)) (phosphatidylcholine)): Choline C5H14NO + H+ + 1-4,7,10,13,16,19-docosahexaenoyl-2-9,12-octadecadienoyl-sn-glycerol-3-phosphate = H2O H2O + Phosphatidylcholine(22:6(4Z,7Z,10Z,13Z,16Z,19Z)/18:2(9Z,12Z))
